Pectin degradation in Phenylobacterium zucineum (strain HLK1)

Class: Glycan metabolism

Sub-pathway: 2-dehydro-3-deoxy-D-gluconate from pectin
Step 4 of 5: 4-deoxy-L-threo-5-hexosulose-uronate ketol-isomerase, gene kduI (PHZ_c2451), UniProt B4RGF4, EC 5.3.1.17
  5-dehydro-4-deoxy-D-glucuronate = 3-deoxy-D-glycero-2,5-hexodiulosonate [RHEA:23896]
  Cofactors: Zn(2+)
  Evidence for the pathway: by sequence model
